Organism: Bacillus subtilis subsp. subtilis str. 168
Source: Abasy Atlas

Activated targets (2):
- adhA (BSU27010), formaldehyde dehydrogenase AdhA: weak evidence
- yraA (BSU27020), cysteine protease YraA: weak evidence

Regulon: adhR regulon
Regulator gene: BSU27000, transcriptional regulator regulated by thiol-alkylation
